Regulated entity: NAT1
Type: protein
Organism: Homo sapiens
Identifier: P18440
Protein name: Arylamine N-acetyltransferase 1

Curated causal relations that act on it:
1. AR (Androgen receptor) increases the expression of NAT1 by transcriptional regulation (indirect).
  Evidence (PMID 17210686; Homo sapiens): Induction of human arylamine N-acetyltransferase type I by androgens in human prostate cancer cells We show that NAT1 activity is induced by R1881 in androgen receptor (AR)-positive prostate lines 22Rv1 and LNCaP